Virtual Cell model, repository virtualcell/vcdb: Tutorial_MultiApp

cloned from 'Tutorial_MultiApp_sims' owned by user ACowan
cloned from 'Tutorial_MultiApp_sims' owned by user Education
cloned from 'Tutorial_MultiApp' owned by user ACowan
cloned from 'Tutorial_MultiApp' owned by user les

Compartments: cyt; nuc; EC; pm; nm

Species
- Ran_cyt [cyt]: initial 0
- C_cyt [cyt]: initial 0
- RanC_nuc [nuc]: initial 0.00045
- RanC_cyt [cyt]: initial 0

Reactions
1. r0: RanC_cyt [cyt] <=> Ran_cyt [cyt] + C_cyt [cyt]
   rate = ((Kf * RanC_cyt) - ((Kr * Ran_cyt) * C_cyt))
   with Kf = 1 s-1, Kr = 1000 s-1.uM-1
   in cyt
2. flux0: RanC_cyt [cyt] <=> RanC_nuc [nuc]
   rate = (kfl * (RanC_cyt - RanC_nuc))
   with kfl = 2 um.s-1
   in nm